A mathematical model (cellular organisms)

Compartments: cell (size 1)

Species
- A: initial 40; CHEBI:36080
- AgB: initial 0
- gB: initial 1
- rB: initial 0; CHEBI:33699
- B: initial 0; CHEBI:36080
- AB: initial 0; GO:0043234

Reactions
1. A binds gB: A + gB => AgB
   modifiers: A, gB
   rate = cell * alpha * A * gB
   GO:0008134
2. gB releases A: AgB => A + gB
   modifier: AgB
   rate = cell * theta * AgB
3. basal transcription B: (nothing) => rB
   modifiers: gB (raises the rate)
   rate = cell * transcription_and_translation(rhof, gB)
   GO:0009299
4. stim transcription B: (nothing) => rB
   modifiers: AgB (raises the rate)
   rate = cell * transcription_and_translation(rhob, AgB)
   GO:0009299
5. degradation mRNA B: rB => (nothing)
   modifier: rB
   rate = cell * deltar * rB
   GO:0006402
6. production A: (nothing) => A
   rate = cell * Constant_flux__irreversible(rhoA)
   GO:0006412
7. degradation A: A => (nothing)
   modifier: A
   rate = cell * deltaA * A
   GO:0030163
8. translation B: (nothing) => B
   modifiers: rB (raises the rate)
   rate = cell * transcription_and_translation(beta, rB)
   GO:0006412
9. degradation B: B => (nothing)
   modifier: B
   rate = cell * deltaB * B
   GO:0030163
10. formation dimer: A + B => AB
   modifiers: A, B
   rate = cell * gamma * A * B
   GO:0006461
11. degradation dimer: AB => (nothing)
   modifier: AB
   rate = cell * deltaAB * AB
   GO:0030163

Functions
- Constant_flux__irreversible(v) = v
- transcription_and_translation(k, X) = k * X

Parameters
theta = 0.04; alpha = 0.001; rhob = 5; rhof = 0.1; deltar = 0.03; rhoA = 100; gamma = 1; deltaA = 0.01; deltaB = 0.01; beta = 3; deltaAB = 0.01

This is François2005 - Mixed Feedback Loop (two-gene network) (BioModels BIOMD0000000539).

Organism: cellular organisms
Publication: PMID 16241483
Annotated as: GO:0010468